EC 2.5.1.1, dimethylallyltranstransferase (SABIO-RK enzyme)
Other names: geranyl pyrophosphate synthetase; dimethylallyl-diphosphate:isopentenyl-diphosphate dimethylallyltranstransferase; geranyl-diphosphate synthase; prenyltransferase; dimethylallyltransferase; DMAPP:IPP-dimethylallyltransferase; (2E,6E)-farnesyl diphosphate synthetase; diprenyltransferase; geranyl pyrophosphate synthase; trans-farnesyl pyrophosphate synthetase
Class: Transferases > Transferring alkyl or aryl groups, other than methyl groups > Transferring alkyl or aryl groups, other than methyl groups

Reactions measured:
- Dimethylallyl diphosphate + Isopentenyl diphosphate <-> Diphosphate + Geranyl diphosphate
- Isopentenyl diphosphate + Geranyl diphosphate <-> Diphosphate + trans,trans-Farnesyl diphosphate